Enzyme: lycopene elongase/hydratase (dihydrobisanhydrobacterioruberin-forming)
EC 2.5.1.150
Class: Transferases > Transferring alkyl or aryl groups, other than methyl groups > Transferring alkyl or aryl groups, other than methyl groups (only sub-subclass identified to date)
Systematic name: prenyl-diphosphate:all-trans-lycopene prenyltransferase (hydrating, dihydrobisanhydrobacterioruberin-forming)
Also called: lbtA (gene name); lyeJ (gene name); dimethylallyl-diphosphate:all-trans-lycopene dimethylallyltransferase (hydrating, dihydrobisanhydrobacterioruberin-forming)

Reaction
- (1) prenyl diphosphate + all-trans-lycopene + H2O = dihydroisopentenyldehydrorhodopin + diphosphate
- (2) prenyl diphosphate + isopentenyldehydrorhodopin + H2O = dihydrobisanhydrobacterioruberin + diphosphate

Reactions in KEGG
- Dimethylallyl diphosphate + Lycopene + H2O <=> Dihydroisopentenyldehydrorhodopin + Diphosphate (R12285)
- Dimethylallyl diphosphate + Isopentenyldehydrorhodopin + H2O <=> Dihydrobisanhydrobacterioruberin + Diphosphate (R12286)

Substrates
- prenyl diphosphate; all-trans-lycopene; H2O; isopentenyldehydrorhodopin

Products
- dihydroisopentenyldehydrorhodopin; diphosphate; dihydrobisanhydrobacterioruberin

Pathways
- Carotenoid biosynthesis (map00906)
- Metabolic pathways (map01100)
- Biosynthesis of secondary metabolites (map01110)

Comment
- The enzyme, characterized from the bacterium Dietzia sp. CQ4 and the halophilic archaea Halobacterium salinarum and Haloarcula japonica, is bifunctional. It catalyses the elongation of the C40 carotenoid all-trans-lycopene by attaching an isoprene unit at C-2 as well as the hydroxylation of the previous end of the molecule. The enzyme acts at both ends of the substrate, and combined with the action of EC 1.3.99.37, 1-hydroxy-2-isopentenylcarotenoid 3,4-desaturase, it forms the C50 carotenoid dihydrobisanhydrobacterioruberin. cf. EC 2.5.1.149, lycopene elongase/hydratase (flavuxanthin-forming).

Orthologs
- lycopene elongase/hydratase (dihydrobisanhydrobacterioruberin-forming) (lyeJ, K20616)

History
- EC 2.5.1.150 created 2018

References
- Tao L et al. Genes from a Dietzia sp. for synthesis of C40 and C50 beta-cyclic carotenoids. Gene 386:90-7 (2007) PMID:17008032
- Dummer AM et al. Bacterioopsin-mediated regulation of bacterioruberin biosynthesis in Halobacterium salinarum. J Bacteriol 193:5658-67 (2011) PMID:21840984
- Yang Y et al. Complete biosynthetic pathway of the C50 carotenoid bacterioruberin from lycopene in the extremely halophilic archaeon Haloarcula japonica. J Bacteriol 197:1614-23 (2015) PMID:25712483
